EC 2.4.1.141: N-acetylglucosaminyldiphosphodolichol N-acetylglucosaminyltransferase (BRENDA)
Reaction: UDP-N-acetyl-D-glucosamine + N-acetyl-D-glucosaminyl-diphosphodolichol = UDP + N,N'-diacetylchitobiosyl-diphosphodolichol
Class: Transferases > Glycosyltransferases > Hexosyltransferases
Synonyms: Alg 14, Alg13, Alg13p, Alg13p/Alg14p, Alg14, chitobiosyl-PP-lipid synthase, CLS, N,N'-diacetylchitobiosylpyrophosphoryldolichol synthase, UDP-GlcNAc transferase, UDP-GlcNAc:dolichyl-pyrophosphoryl-GlcNAc GlcNAc transferase, UDP-GlcNAc:GlcNAc-P-P-Dol N-acetylglucosaminyltransferase, uridine diphosphoacetylglucosamine-dolichylacetylglucosamine pyrophosphate acetylglucosaminyltransferase
BRENDA pathways: dolichyl-diphosphooligosaccharide biosynthesis
KEGG pathways: N-Glycan biosynthesis; Various types of N-glycan biosynthesis
MetaCyc pathways: protein N-glycosylation initial phase (eukaryotic)

Turco, S.J.; Heath, E.C. Glucuronosyl-N-acetylglucosaminyl pyrophosphoryldolichol. Formation in SV40-transformed human lung fibroblasts and biosynthesis in rat lung microsomal preparations (1977), J. Biol. Chem., 252, 2918-2928.
Organisms: Homo sapiens, Rattus norvegicus
Natural substrates and products: N-acetyl-D-glucosaminyl-diphosphodolichol + UDP-glucuronic acid -> D-glucuronyl-1,4-N-acetyl-D-glucosaminyl-diphosphodolichol + UDP [Rattus norvegicus]
Localisation: microsome [Rattus norvegicus]
Source tissue: fibroblast [Homo sapiens]; lung [Homo sapiens, Rattus norvegicus]

Kaushal, G.P.; Elbein, A.D. Purification and properties of UDP-GlcNAc:dolichyl-pyrophosphoryl-GlcNAc transferase from mung bean seedling (1986), Plant Physiol., 81, 1086-1091.
Organisms: Vigna radiata
Protein: var. radiata
Natural substrates and products: N-acetyl-D-glucosaminyl-diphosphodolichol + UDP-glucuronic acid -> D-glucuronyl-1,4-N-acetyl-D-glucosaminyl-diphosphodolichol + UDP
Substrates and products: UDP-N-acetyl-alpha-D-glucosamine + N-acetyl-alpha-D-glucosaminyl-diphosphodolichol -> UDP + N-acetyl-beta-D-glucosaminyl-(1->4)-N-acetyl-alpha-D-glucosaminyl-diphosphodolichol
Metals and ions: Mg2+ (stimulates); Mn2+ (stimulates, not as effective as Mg2+)
Activators (+): Triton X-100 (strong requirement)
Inhibitors (-): bacitracin; Diumycin; EDTA; UDP; UDPglucose; UMP; UTP
KM: 0.00025 mM for UDP-N-acetyl-D-glucosamine; 0.0022 mM for N-acetyl-D-glucosaminyl-diphosphodolichol
Localisation: microsome
Source tissue: seedling
pH range: 7.4-7.6
Temperature optimum: 37 °C (assay at)
Storage: -20ºC, 0.5 mM DTT, pH 7.2, 20% glycerol, 10% loss of activity after 1 month
Purification: solubilized enzyme purified on DE-52 column

McLachlan, K.R.; Krag, S.S. Three enzymes involved in oligosaccharide-lipid assembly in chinese hamster ovary cells differ in lipid substrate preference (1994), J. Lipid Res., 35, 1861-1868.
Organisms: Cricetulus griseus
Substrates and products: UDP-N-acetyl-alpha-D-glucosamine + N-acetyl-alpha-D-glucosaminyl-diphosphodolichol -> UDP + N,N'-diacetylchitobiosyl-diphosphodolichol
Activators (+): Triton X-100 (strong requirement)
KM: 0.0002 mM for N-acetyl-D-glucosaminyl-diphosphodolichol
Localisation: membrane
Source tissue: ovary
pH optimum: 7.4
Temperature optimum: 37 °C (assay at)
Storage: 4ºC, Tris-buffered saline, pH 7.4, 48 hs

Kean, E.L.; Niu, N. Kinetics of formation of GlcNAc-GlcNAc-P-P-dolichol by microsomes from the retina of the embryonic chick (1998), Glycoconjugate J., 15, 11-17.
Organisms: Gallus gallus
Protein: 15-16 days old
Substrates and products: UDP-N-acetyl-alpha-D-glucosamine + N-acetyl-alpha-D-glucosaminyl-diphosphodolichol -> UDP + N-acetyl-beta-D-glucosaminyl-(1->4)-N-acetyl-alpha-D-glucosaminyl-diphosphodolichol
Metals and ions: Mg2+ (slight enhancement in activity at 6.7 mM); Mn2+ (stimulates, not as effective as Mg2+)
Activators (+): TX-100 (0.15%)
Inhibitors (-): Amphomycin (partial inhibition); Diumycin; EDTA; Mg2+ (concentrations above 6.7 mM); Showdomycin (complete inhibition); UDP; UDPglucose; UMP; UTP
KM: 0.00264 mM for N-acetyl-D-glucosaminyl-diphosphodolichol; 0.0571 mM for UDP-N-acetyl-D-glucosamine
Localisation: microsome
Source tissue: retina
pH optimum: 7.5
Temperature optimum: 37 °C (assay at)

Kean, E.L.; Wei, Z.; Anderson, V.E.; Zhang, N.; Sayre, L.M. Regulation of the biosynthesis of N-acetylglucosaminylpyrophosphoryldolichol, feedback and product inhibition (1999), J. Biol. Chem., 274, 34072-34082.
Organisms: Gallus gallus
Protein: 15-16 days old
Activators (+): mannosyl-phosphodolichol
Inhibitors (-): diphosphodolichyl-N-acetyl-D-glucosaminyl-N-acetyl-D-glucosamine (exogenously added, extensive inhibition in absence and presence of +mannosyl-phosphodolichol and showdomycin); N-acetyl-D-glucosaminyl-diphosphodolichol (exogenously added, in presence of mannosyl-phosphodolichol); Showdomycin (complete inhibition)
Ki: 0.0028 mM for diphosphodolichyl-N-acetyl-D-glucosaminyl-N-acetyl-D-glucosamine; 0.0044 mM for N-acetyl-D-glucosaminyl-diphosphodolichol
Localisation: microsome
Source tissue: retina
Temperature optimum: 37 °C (assay at)

Tai, V.W.F.; O'Reilly, M.K.; Imperiali, B. Substrate specificity of N-acetylglucosaminyl(diphosphodolichol) N-acetylglucosaminyl transferase, a key enzyme in the dolichol pathway (2001), Bioorg. Med. Chem., 9, 1133-1140.
Organisms: Sus scrofa
Inhibitors (-): P1-dolichyl P2-(2-deoxy-2-fluoro-alpha-D-glucopyranosyl) diphosphate (inhibitors when studied in competition with N-acetyl-D-glucosaminyl-diphosphodolichol); P1-dolichyl P2-(2-deoxy-2-trifluoroacetamido-alpha-D-glucopyranosyl) diphosphate (inhibitors when studied in competition with N-acetyl-D-glucosaminyl-diphosphodolichol); P1-dolichyl P2-(2-O-ethyl-alpha-D-glucopyranosyl) diphosphate (inhibitors when studied in competition with N-acetyl-D-glucosaminyl-diphosphodolichol)
Localisation: microsome
Source tissue: liver
pH optimum: 7
Storage: -80ΒΊC, 30% glycerol, several months

Bickel, T.; Lehle, L.; Schwarz, M.; Aebi, M.; Jakob, C.A. Biosynthesis of Lipid-linked Oligosaccharides in Saccharomyces cerevisiae: Alg13p and Alg14p form a complex required for the formation of GlcNAc2-PP-dolichol (2005), J. Biol. Chem., 280, 34500-34506.
Organisms: Saccharomyces cerevisiae
Protein: ALG14 (P38242), ALG13 (P53178)
Natural substrates and products: UDP-N-acetyl-alpha-D-glucosamine + N-acetyl-alpha-D-glucosaminyl-diphosphodolichol -> UDP + N-acetyl-beta-D-glucosaminyl-(1->4)-N-acetyl-alpha-D-glucosaminyl-diphosphodolichol (second step in the biosynthesis of the unique lipid-linked core oligosaccharide)
Substrates and products: UDP-N-acetyl-alpha-D-glucosamine + N-acetyl-alpha-D-glucosaminyl-diphosphodolichol -> UDP + N-acetyl-beta-D-glucosaminyl-(1->4)-N-acetyl-alpha-D-glucosaminyl-diphosphodolichol
Localisation: cytosol (Alg13p protein localizes both to the membrane and cytosol); membrane (Alg13p protein localizes both to the membrane and cytosol); membrane (Alg14p protein is exclusively membrane-bound)
Subunits: Alg13p associates with Alg14p to a complex forming the active transferase catalyzing the biosynthesis of GlcNAc2-PP-Dol
Names used: Alg13; Alg14

Gao, X.; Tachikawa, H.; Sato, T.; Jigami, Y.; Dean, N. Alg14 recruits Alg13 to the cytoplasmic face of the endoplasmic reticulum to form a novel bipartite UDP-N-acetylglucosamine transferase required for the second step of N-linked glycosylation (2005), J. Biol. Chem., 280, 36254-36262.
Organisms: Saccharomyces cerevisiae
Natural substrates and products: N-acetyl-D-glucosaminyl-diphosphodolichol + UDP-glucuronic acid -> D-glucuronyl-1,4-N-acetyl-D-glucosaminyl-diphosphodolichol + UDP
Localisation: endoplasmic reticulum (Alg 14 protein functions as a membrane anchor that recruits Alg 13 protein to the cytosolic face of the endoplasmic reticulum, where catalysis of GlcNAc2-PP-dol occurs. Alg 13 protein and Alg 14 protein physically interact and under normal conditions, are associated with the membrane of the endoplasmic reticulum)
Subunits: Alg 14 protein functions as a membrane anchor that recruits Alg 13 protein to the cytosolic face of the ER, where catalysis of GlcNAc2-PP-dol occurs. Alg 13 protein and Alg 14 protein physically interact and under normal conditions, are associated with the membrane of the endoplasmic reticulum
Names used: Alg 14; Alg13

Hartman, M.C.; Jiang, S.; Rush, J.S.; Waechter, C.J.; Coward, J.K. Glycosyltransferase mechanisms: impact of a 5-fluoro substituent in acceptor and donor substrates on catalysis (2007), Biochemistry, 46, 11630-11638.
Organisms: Cricetulus griseus
Substrates and products: 5-fluoro N-acetylglucosamine is completely inactive as a glycosyl donor; UDP-N-acetyl-alpha-D-glucosamine + N-acetyl-alpha-D-glucosaminyl-diphosphodolichol -> UDP + N,N'-diacetylchitobiosyl-diphosphodolichol
Inhibitors (-): 5-fluoro N-acetylglucosamine
IC50: 1.25 mM for 5-fluoro N-acetylglucosamine
KM: 0.392 mM for UDP-N-acetyl-D-glucosamine
Localisation: microsome
Source tissue: CHO cell
Purification: partial
Names used: chitobiosyl-PP-lipid synthase; CLS; UDP-GlcNAc:GlcNAc-P-P-Dol N-acetylglucosaminyltransferase

Gao, X.D.; Moriyama, S.; Miura, N.; Dean, N.; Nishimura, S.I. Interaction between the C-termini of Alg13 and Alg14 mediate formation of the active UDP-N-acetylglucosamine transferase complex (2008), J. Biol. Chem., 283, 32534-32541.
Organisms: Saccharomyces cerevisiae
Protein: ALG13 (P53178)
Substrates and products: a short C-terminal alpha helix of Alg13 is required for interaction with Alg14 and for enzyme activity. The C-terminal three amino acids of Alg14 are required for maintaining the integrity of Alg13/Alg14 complex. They are involved in the stabilization of the interaction between the C-termini of Alg13 and Alg14. Deletion of the N-terminal alpha strand of Alg13 causes the destruction of protein, indicating the structural importance of this region in protein stability
Names used: Alg13

Averbeck, N.; Gao, X.D.; Nishimura, S.; Dean, N. Alg13p, the catalytic subunit of the endoplasmic reticulum UDP-GlcNAc glycosyltransferase, is a target for proteasomal degradation (2008), Mol. Biol. Cell, 19, 2169-2178.
Organisms: Saccharomyces cerevisiae
Localisation: endoplasmic reticulum (cytosolic Alg13p is very short-lived, whereas membrane-associated Alg13 is relatively stable)
Stability: cytosolic Alg13p is very short-lived, whereas membrane-associated Alg13 is relatively stable. Cytosolic Alg13p is a target for proteasomal degradation, and the failure to degrade excess Alg13p leads to glycosylation defects. Alg13p degradation requires a C-terminal domain whose deletion results in Alg13p stability. Appending this sequence onto normally long-lived beta-galactosidase causes it to undergo rapid degradation, demonstrating that this C-terminal domain represents a novel and autonomous degradation motif. Proteasomal degradation of excess unassembled Alg13p is an important quality control mechanism that ensures proper protein complex assembly and correct N-linked glycosylation
Names used: Alg13p (the catalytic subunit of the endoplasmic reticulum UDP-GlcNAc glycosyltransferase)

Wang, X.; Weldeghiorghis, T.; Zhang, G.; Imperiali, B.; Prestegard, J.H. Solution structure of Alg13: the sugar donor subunit of a yeast N-acetylglucosamine transferase (2008), Structure, 16, 965-975.
Organisms: Saccharomyces cerevisiae
Protein: ALG13 (P53178)
Activators (+): Alg14 (Alg13 is active only in the presence of a binding partner Alg14)
Subunits: solution structure of Alg13
Cloning: expression in Escherichia coli
Names used: Alg13

Noffz, C.; Keppler-Ross, S.; Dean, N. Hetero-oligomeric interactions between early glycosyltransferases of the dolichol cycle (2009), Glycobiology, 19, 472-478.
Organisms: Mesocricetus auratus
Substrates and products: UDP-N-acetyl-alpha-D-glucosamine + N-acetyl-alpha-D-glucosaminyl-diphosphodolichol -> UDP + N,N'-diacetylchitobiosyl-diphosphodolichol
Function: physiological function (the Alg7p and Alg13p/Alg14p UDP-GlcNAc transferases together mediate the earliest steps of the N-linked glycosylation pathway)
Localisation: endoplasmic reticulum (localized on the cytosolic face of the endoplasmic reticulum)
Subunits: heterodimer (1 * 22600 + 1 * 27000, predicted molecular weights of subunits Alg13p and Alg14p, Alg13p is the soluble, cytosolic subunit that contains the catalytic domain, Alg14p is the membrane-spanning subunit that is required to recruit Alg13p to the cytosolic face of the endoplasmic reticulum); heterodimer (1 * 23000 + 1 * 30000, molecular weights of subunits Alg13p and Alg14p, gel filtration)
Molecular weight: 22600 Da (1 * 22600 + 1 * 27000, predicted molecular weights of subunits Alg13p and Alg14p, Alg13p is the soluble, cytosolic subunit that contains the catalytic domain, Alg14p is the membrane-spanning subunit that is required to recruit Alg13p to the cytosolic face of the endoplasmic reticulum); 23000 Da (1 * 23000 + 1 * 30000, molecular weights of subunits Alg13p and Alg14p, gel filtration); 27000 Da (1 * 22600 + 1 * 27000, predicted molecular weights of subunits Alg13p and Alg14p, Alg13p is the soluble, cytosolic subunit that contains the catalytic domain, Alg14p is the membrane-spanning subunit that is required to recruit Alg13p to the cytosolic face of the endoplasmic reticulum); 30000 Da (1 * 23000 + 1 * 30000, molecular weights of subunits Alg13p and Alg14p, gel filtration)
Organic solvents: Triton X-100 (the Alg13p/Alg14p complex remains stable in the presence of 0.1% Triton X-100)
Cloning: expressed in Saccharomyces cerevisiae strain XGY151
Names used: Alg13p/Alg14p; UDP-GlcNAc transferase

Lu, J.; Takahashi, T.; Ohoka, A.; Nakajima, K.; Hashimoto, R.; Miura, N.; Tachikawa, H.; Gao, X.D. Alg14 organizes the formation of a multiglycosyltransferase complex involved in initiation of lipid-linked oligosaccharide biosynthesis (2012), Glycobiology, 22, 504-516.
Organisms: Saccharomyces cerevisiae
Substrates and products: UDP-N-acetyl-alpha-D-glucosamine + N-acetyl-alpha-D-glucosaminyl-diphosphodolichol -> UDP + N-acetyl-beta-D-glucosaminyl-(1->4)-N-acetyl-alpha-D-glucosaminyl-diphosphodolichol
Function: metabolism (during complex formation, Alg14 functions as a membrane anchor that recruits Alg13 to the cytosolic face of the endoplasmic reticulum as a result of interaction between their C-terminal regions. The N-terminal region of Alg14 is involved in mediating the interaction with Alg7)
Localisation: endoplasmic reticulum; membrane
Names used: Alg14